Overview of the L-lysine biosynthetic pathway in Synechococcus sp
Engineering photosynthetic production of L-lysine. Travis C. Korosh, et al. Metab Eng. 2017 Nov;44:273-283. PMC5776718, F1

(A) Overview of the L-lysine biosynthetic pathway in Synechococcus sp. strain PCC 7002. Insert shows a schematic representation of the integration and induction systems of the heterologous genes introduced into the listed genomic loci. Dashed arrows indicate the presence of allosteric regulation of the native enzymes. (B) Verification of chromosomal segregation of heterologous genes. Gels show bands corresponding to PCR products created from colonies of each strain using primers flanking each loci. The length of each expected band is listed in the inset of panel A.

Possible Homo sapiens genes, matched automatically to the figure's text: PEPC, CIT, MAL
